Category: Prostatic Hyperplasia
Organism: Homo sapiens
Source: DisGeNet, disease

Members (4):
- FGF7, KLK3, PRL, SRD5A2